MNXR152113: ATP:D-ribose-5-phosphate adenylyltransferase

Reaction: ADP-beta-D-ribose (MNXM1104545) + diphosphate (MNXM11) = alpha-D-ribofuranose 5-phosphate (MNXM1363910) + H(+) (MNXM1) + ATP (MNXM3)
Mass and charge balanced.
Compounds:
- ADP-beta-D-ribose (MNXM1104545; chebi:191409), C15H23N5O14P2, charge 0, SMILES NC1=C2N=CN([C@@H]3O[C@H](COP(=O)(O)OP(=O)(O)OC[C@H]4O[C@@H](O)[C@H](O)[C@@H]4O)[C@@H](O)[C@H]3O)C2=NC=N1
- diphosphate (MNXM11; chebi:33019), HO7P2, charge -3, SMILES [H]OP(=O)([O-])OP(=O)([O-])[O-]
- alpha-D-ribofuranose 5-phosphate (MNXM1363910; chebi:18189), C5H11O8P, charge 0, SMILES O=P(O)(O)OC[C@H]1O[C@H](O)[C@H](O)[C@@H]1O
- H(+) (MNXM1; mnx:PROTON), H, charge 1, SMILES [H+]
- ATP (MNXM3; chebi:30616), C10H12N5O13P3, charge -4, SMILES NC1=NC=NC2=C1N=CN2[C@@H]1O[C@H](COP(=O)([O-])OP(=O)([O-])OP(=O)([O-])[O-])[C@@H](O)[C@H]1O
EC numbers: 2.7.7.96 (ADP-D-ribose pyrophosphorylase)

The same reaction in each source database:
- KEGG R11553 (ATP:D-ribose-5-phosphate adenylyltransferase): ATP + D-Ribose 5-phosphate <=> Diphosphate + ADP-ribose
- Rhea 50248: D-ribose 5-phosphate + ATP + H(+) = ADP-D-ribose + diphosphate
- ModelSEED rxn46431: ATP + ribose-5-phosphate = PPi + ADPribose
